Candidate Homo sapiens genes, from OCR of the figure and alias matching: PINK1, PARL, VDAC2, PAM

Caption: The PINK1–Parkin Pathway under healthy and damaged conditions. A, PINK1 consists of a mitochondrial targeting sequence, outer mitochondrial membrane signal, transmembrane helix, and an N-terminal extension and a C-terminal extension to the kinase domain. B, under healthy conditions, PINK1 is imported into mitochondria through the translocase of the outer membrane (TOM), translocase of the inner membrane (TIM23), and presequence-associated motor (PAM) complexes. Once inside, PINK1 is rapidly cleaved by mitochondrial processing peptidase between Ala28 and Tyr29. PGAM5-associated rhomboid-like protease then cleaves PINK1 between Ala103 and Phe104, triggering retro-translocation of PINK1 to the cytosol, where it is rapidly degraded by the proteasome. Under damaged conditions, PINK1 accumulates on damaged mitochondria by interacting with the TOM and TIM23 complexes. The TOM complexes are arranged in a symmetrical fashion around a central VDAC2 dimer. TOM7 and TOM20 play critical roles in stabilizing PINK1; TOM20 binds to the N-terminal extension–C-terminal extension of PINK1. Following accumulation, PINK1 becomes activated through dimerization and trans-autophosphorylation. Once active, PINK1 phosphorylates nearby ubiquitin present on outer mitochondrial membrane proteins, which in turn recruits and activates the E3 ubiquitin ligase Parkin to mediate mitophagy. PINK1, PTEN-induced kinase 1
Paper: Stressful situations: Molecular insights on mitochondrial quality control pathways. Sabrina Romanelli, et al. J Biol Chem. 2025 Aug;301(8). PMC12355513, F3
Pathway figure: PINK1–Parkin Pathway under healthy and damaged conditions
